Type: protein
Organism: Homo sapiens

Targets:
- [this protein] up-regulates the activity of H3-4 by demethylation at Lys5. PMID 30246379
- [this protein] up-regulates the activity of H3C1 by demethylation at Lys5. PMID 30246379
- [this protein] up-regulates the activity of Histone H3 (protein family) by demethylation. PMID 30246379
- [this protein] represses the expression of BDNF by transcriptional regulation (indirect). PMID 31691806
- [this protein] represses the expression of PTEN by transcriptional regulation (indirect). PMID 30921702
- [this protein] represses the expression of SCN2A by transcriptional regulation (indirect). PMID 31691806
- [this protein] represses the expression of SYN1 by transcriptional regulation (indirect). PMID 31691806

Regulator: KDM5C
Identifier: P41229
Protein name: Lysine-specific demethylase 5C